MNXR205770: reaction in the MetaNetX namespace

Reaction: Dolichol (MNXM737449) [side 1] = Dolichol (MNXM737449) [side 2]
Mass and charge balanced. Transport between compartments.
Compounds:
- Dolichol (MNXM737449; sabiorkM:2034), C25H44O, charge 0, SMILES CC(C)=CCC/C(C)=C/CC/C(C)=C/CC/C(C)=C\CCC(C)CCO

The same reaction in each source database:
- VMH HMR_9720: Dolichol, human liver homolog [cytosol] => Dolichol, human liver homolog [extracellular]
